MNXR130444: reaction in the MetaNetX namespace

Reaction: Crh(Ser-P) (MNXM167481) + ADP (MNXM40333) = Phosphocarrier protein Crh (MNXM168890) + ATP (MNXM3)
Not balanced or not checked.
EC numbers: 2.7.11

The same reaction in each source database:
- SABIO-RK 11364: ATP + Phosphocarrier protein Crh = ADP + Crh(Ser-P)
